ETF-Oxidized (cpd27005) in ModelSEED biochemistry

formula C13H11N4O2R, charge 0; SMILES *Cn1c2nc(=O)[nH]c(=O)c-2nc2cc(C)c(C)cc21

Synonyms: an oxidized ETF; an oxidized electron-transfer flavoprotein; an oxidized electron-transferring flavoprotein

MetaCyc ETF-Oxidized

Formed in:
- ETF-Reduced + Ubiquinones <=> ETF-Oxidized + Ubiquinols (rxn17250, EC 1.5.5.1)
- Ubiquinone-6 + ETF-Reduced <=> Ubiquinol-6 + ETF-Oxidized (rxn42731, EC 1.5.5.1)
- ETF-Reduced [inside] + Ubiquinones [outside] <=> ETF-Oxidized [inside] + Ubiquinols [outside] (rxn57681)
Consumed in:
- H2O + (CH3)2NH + ETF-Oxidized <=> Formaldehyde + Methanamine + ETF-Reduced (rxn17252, EC 1.5.8.1)
- H2O + (CH3)3N + ETF-Oxidized <=> Formaldehyde + (CH3)2NH + ETF-Reduced (rxn17253, EC 1.5.8.2)
- 2-Methylbutyryl-CoA + ETF-Oxidized <=> Tiglyl-CoA + ETF-Reduced (rxn17390, EC 1.3.8.-, 1.3.8.5)
- ETF-Oxidized + Saturated-Fatty-Acyl-CoA <=> ETF-Reduced + TRANS-D2-ENOYL-COA (rxn19056, EC 1.3.8.-, 1.3.99.3)
- Butyryl-CoA + ETF-Oxidized <=> Crotonyl-CoA + ETF-Reduced (rxn19247, EC 1.3.8.1)
- H2O + Dimethylglycine + ETF-Oxidized <=> Formaldehyde + Sarcosine + ETF-Reduced (rxn19567, EC 1.5.8.4)
- NADH + H+ + ETF-Oxidized <=> NAD + ETF-Reduced (rxn19680, EC 1.5.1.M1)
- Glutaryl-CoA + ETF-Oxidized <=> Glutaconyl-1-CoA + ETF-Reduced (rxn19839, EC 1.3.8.-)
- H+ + Glutaryl-CoA + ETF-Oxidized <=> CO2 + Crotonyl-CoA + ETF-Reduced (rxn19840, EC 1.3.8.6)
- ACYL-COA + ETF-Oxidized <=> D2-ENOYL-COA + ETF-Reduced (rxn20050, EC 1.3.99.13)
- Propionyl-CoA + ETF-Oxidized <=> Acrylyl-CoA + ETF-Reduced (rxn20618, EC 1.3.8.-, 1.3.99.3)
- ETF-Oxidized + Saturated-Fatty-Acyl-CoA <=> D2-ENOYL-COA + ETF-Reduced (rxn22088, EC 1.3.8.-, 1.3.99.3)
- NAD + H+ + Propionyl-CoA + ETF-Oxidized <=> NADH + Acrylyl-CoA + ETF-Reduced (rxn25007, EC 1.3.8.-, 1.3.99.3)
- 2 H+ + Benzylsuccinyl-CoA + 2 ETF-Oxidized <=> E-Phenylitaconyl-CoA + 2 ETF-Reduced (rxn25055, EC 1.3.8.3)
- Isovaleryl-CoA + ETF-Oxidized <=> Dimethylacryloyl-CoA + ETF-Reduced (rxn26011, EC 1.3.8.-, 1.3.8.4)
- H2O + Sarcosine + ETF-Oxidized <=> Glycine + Formaldehyde + ETF-Reduced (rxn27099, EC 1.5.8.3)
- ETF-Oxidized + Short-Chain-234-Saturated-acyl-CoAs <=> ETF-Reduced + Short-Chain-Trans-23-Dehydroacyl-CoA (rxn37728, EC 1.3.8.1)
- Decanoyl-CoA + ETF-Oxidized <=> (2E)-Decenoyl-CoA + ETF-Reduced (rxn37738, EC 1.3.8.7)
- ETF-Oxidized + (Z)-11-octadecenoic acyl-CoA <=> ETF-Reduced + (2E,11Z)-octadecenoyl-CoA (rxn40677, EC 1.3.8.-)
- Phenylpropanoate + ETF-Oxidized <=> (E)-Cinnamate + ETF-Reduced (rxn40746, EC 1.3.8.M4)
- ETF-Oxidized + Very-long-Chain-234-Saturated-acyl-CoAs <=> ETF-Reduced + Very-Long-Chain-Trans-23-Dehydroacyl-CoA (rxn41545, EC 1.3.8.9)
- 2 ETF-Oxidized + Bmp1-L-proline <=> H+ + 2 ETF-Reduced + Bmp1-pyrrole-2-carboxylate (rxn41746, EC 1.3.8.14)
- Myristoyl-CoA + ETF-Oxidized <=> (2E)-Tetradecenoyl-CoA + ETF-Reduced (rxn42008, EC 1.3.8.8)
- 3 H+ + 2 e- + ETF-Oxidized <=> ETF-Reduced (rxn42011)
- Hexanoyl-CoA + ETF-Oxidized <=> (2E)-Hexenoyl-CoA + ETF-Reduced (rxn42295, EC 1.3.8.7)
- gamma-butyrobetainyl-CoA + ETF-Oxidized <=> crotonobetainyl-CoA + ETF-Reduced (rxn42564, EC 1.3.8.13)
- (2S)-Methylsuccinyl-CoA + ETF-Oxidized <=> Mesaconyl-CoA + ETF-Reduced (rxn42705, EC 1.3.8.12)
- ETF-Oxidized + (11Z)-hexadecenoyl-CoA <=> ETF-Reduced + (2E,11Z)-hexadec-2,11-dienoyl-CoA (rxn42873)
- 16:1-delta9-CoA + ETF-Oxidized <=> ETF-Reduced + (2E,9Z)-hexadecenoyl-CoA (rxn42884)
- Octanoyl-CoA + ETF-Oxidized <=> (2E)-Octenoyl-CoA + ETF-Reduced (rxn43820)
- 2 NADPH + CO2 + 2 Acetyl-CoA + H+ + ETF-Oxidized <=> 2 NADP + CoA + Glyoxalate + Propionyl-CoA + ETF-Reduced (rxn44035)
- 2 ETF-Oxidized + PigG-L-proline <=> H+ + 2 ETF-Reduced + PigG-pyrrole-2-carboxylate (rxn44699)
- 2 ETF-Oxidized + Peptidyl-Carrier-Protein-L-proline <=> H+ + 2 ETF-Reduced + PCP-pyrrole-2-carboxylate (rxn44710)
- Cyclohexane-1-carboxyl-CoA + ETF-Oxidized <=> Cyclohex-1-ene-1-carboxyl-CoA + ETF-Reduced (rxn45019, EC 1.3.8.11)
- H+ + Dimethylglycine + ETF-Oxidized + THF-GLU-N <=> Sarcosine + ETF-Reduced (rxn45098, EC 1.5.8.4)
- ETF-Oxidized + indole-3-propionate <=> 3-(3-indolyl)acrylic acid + ETF-Reduced (rxn45361)
- Cyclohex-1-ene-1-carboxyl-CoA + ETF-Oxidized <=> Cyclohexa-1,5-dienecarbonyl-CoA + ETF-Reduced (rxn45524, EC 1.3.8.10)
- ETF-Oxidized + (7Z)-tetradec-7-enoyl-CoA <=> ETF-Reduced + (2E,7Z)-tetradecenoyl-CoA (rxn45559)
- Citronellyl-CoA + ETF-Oxidized <=> trans-Geranyl-CoA + ETF-Reduced (rxn45811)
- ETF-Oxidized + (7Z)-hexadec-7-enoyl-CoA <=> ETF-Reduced + (2E,7Z)-hexadecenoyl-CoA (rxn46011)
- Phloretate + ETF-Oxidized <=> 4-Coumarate + ETF-Reduced (rxn46031)
- Benzylsuccinyl-CoA + ETF-Oxidized <=> E-Phenylitaconyl-CoA + ETF-Reduced (rxn46187, EC 1.3.8.3)
- cis-octadec-9-enoyl-coa + ETF-Oxidized <=> ETF-Reduced + (2E,9Z)-octadecenoyl-CoA (rxn46242)
- ETF-Oxidized + (5Z)-tetradec-5-enoyl-CoA <=> 2-trans,5-cis-tetradecadienoyl-CoA + ETF-Reduced (rxn46461)
- Palmitoyl-CoA + ETF-Oxidized <=> (2E)-Hexadecenoyl-CoA + ETF-Reduced (rxn46915)
- 3-S-methylthiopropionyl-CoA + ETF-Oxidized <=> methylthioacryloyl-CoA + ETF-Reduced (rxn47075)
- Lauroyl-CoA + ETF-Oxidized <=> (2E)-Dodecenoyl-CoA + ETF-Reduced (rxn47231)
- ETF-Oxidized + 7-carboxy-4-methyl-5-oxoheptanoyl-CoA <=> ETF-Reduced + (2E)-7-carboxy-4-methyl-5-oxohept-2-enoyl-CoA (rxn47332)
- 2 ETF-Oxidized + PltL-L-proline <=> H+ + 2 ETF-Reduced + PltL-pyrrole-2-carboxylate (rxn47513)
- ETF-Oxidized + (5Z)-dodec-5-enoyl-CoA <=> ETF-Reduced + (2E,5Z)-dodecenoyl-CoA (rxn47726)
- 3 H+ + Sarcosine + 2 ETF-Oxidized + THF-GLU-N <=> Glycine + 2 ETF-Reduced (rxn48169, EC 1.5.8.-)
- Multi-methyl-branched acyl-CoA + ETF-Oxidized <=> ETF-Reduced + a short-chain (2E)-2-methyl-2-enoyl-CoA (rxn57030)
- strcoa + ETF-Oxidized <=> (2E)-Octadecenoyl-CoA + ETF-Reduced (rxn57064)
- H2O + 6-Hydroxypseudooxynicotine + ETF-Oxidized <=> Methanamine + ETF-Reduced + 4-(6-hydroxy-pyridin-3-yl)-4-oxobutanal (rxn57178)
- Isobutyryl-CoA + ETF-Oxidized <=> Methacrylyl-CoA + ETF-Reduced (rxn57265)
- ETF-Oxidized + Long-Chain-Acyl-ACPs <=> ETF-Reduced + a (2Z)-unsaturated long-chain fatty acyl-[acp] (rxn57538)
- ETF-Oxidized + valproyl-CoA <=> ETF-Reduced + (2E)-2-propylpent-2-enoyl-CoA (rxn57896)
- Cyclohexa-1,5-dienecarbonyl-CoA + ETF-Oxidized <=> Benzoyl-CoA + ETF-Reduced (rxn58333)
- ETF-Oxidized + a medium-chain 2-methyl fatty acyl-CoA <=> ETF-Reduced + a medium-chain (2E)-2-methyl-2-enoyl-CoA (rxn58757)
- ETF-Oxidized + 4-methylpentanoate <=> ETF-Reduced + (2E)-4-methylpent-2-enoate (rxn59071)
- H+ + Sarcosine + ETF-Oxidized + THF-GLU-N <=> Glycine + ETF-Reduced (rxn59077)
- Multi-methyl-branched acyl-CoA + ETF-Oxidized <=> ETF-Reduced + a (2E)-2-methyl-2-enoyl-CoA (rxn59095)
- Pentanoyl-CoA + ETF-Oxidized <=> Pent-2-enoyl-CoA + ETF-Reduced (rxn59137)
- 3 H+ [inside] + 2 e- [outside] + ETF-Oxidized [inside] <=> ETF-Reduced [inside] (rxn59196)
- 2 ETF-Oxidized + L-prolyl-[CloN5 prolyl-carrier protein] <=> H+ + 2 ETF-Reduced + 1H-pyrrole-2-carbonyl-[CloN5 prolyl-carrier protein] (rxn59342)
- 2 ETF-Oxidized + an L-prolyl-[RedO prolyl-carrier protein] <=> H+ + 2 ETF-Reduced + a 1H-pyrrole-2-carbonyl-[RedO prolyl-carrier protein] (rxn59386)
- Adipyl-CoA + ETF-Oxidized <=> ETF-Reduced + trans-2,3-dehydroadipyl-coA (rxn59405)
- ETF-Oxidized + a long-chain 2-methyl fatty acyl-CoA <=> ETF-Reduced + a long-chain (2E)-2-methyl-2-enoyl-CoA (rxn59835)
- ETF-Oxidized + 8-phenyloctanoyl-CoA <=> ETF-Reduced + (2E)-phenyloct-2-enoyl-CoA (rxn60013)
- ETF-Oxidized + (4S)-homoplatensicyl-CoA <=> ETF-Reduced + homoplatensic-4-enyl-CoA (rxn60143)